EC 2.3.1.87: aralkylamine N-acetyltransferase (BRENDA) (part 4 of 4)
Reaction: acetyl-CoA + a 2-arylethylamine = CoA + an N-acetyl-2-arylethylamine

Byeon, Y.; Yool Lee, H.; Choi, D.W.; Back, K. Chloroplast-encoded serotonin N-acetyltransferase in the red alga Pyropia yezoensis: gene transition to the nucleus from chloroplasts (2015), J. Exp. Bot., 66, 709-717.
Organisms: Neopyropia yezoensis
Substrates and products: acetyl-CoA + serotonin -> CoA + N-acetylserotonin
KM: 0.467 mM for serotonin (pH 8.8, 55°C)
Expression: up-regulated (melatonin production is increased by heat stress)
Localisation: chloroplast
Post-translational modification: no proteolytic modification, chloroplast-encoded SNAT is devoid of chloroplast transit peptides and lacks an intrinsic ability to translocate into chloroplasts of higher plants
Temperature optimum: 55 °C
Temperature range: 70 °C (rapid decrease in activity above)
pI: 9.4 (calculated)
Cloning: expression in Escherichia coli
Names used: SNAT

Paulin, C.H.; Cazamea-Catalan, D.; Zilberman-Peled, B.; Herrera-Perez, P.; Sauzet, S.; Magnanou, E.; Fuentes, M.; Gothilf, Y.; Munoz-Cueto, J.A.; Falcon, J.; Besseau, L. Subfunctionalization of arylalkylamine N-acetyltransferases in the sea bass Dicentrarchus labrax: two-ones for one two (2015), J. Pineal Res., 59, 354-364.
Organisms: Dicentrarchus labrax
Protein: aanat2 (A0A0K1H4R1), B9TU30, B9TU31 (aanat2 (A0A0K1H4R1): isoform Aanat2; B9TU30: isoform Aanat1a; B9TU31: isoform Aanat1b)
Substrates and products: acetyl-CoA + dopamine -> CoA + N-acetyldopamine; acetyl-CoA + phenylethylamine -> CoA + N-acetylphenylethylamine; acetyl-CoA + serotonin -> CoA + N-acetylserotonin (best substrate); acetyl-CoA + tryptamine -> CoA + N-acetyltryptamine
KM: both isoforms Aanat1a and Aanat1b display 2- to 3fold lower KM values for indolethylamines compared to phenylethylamines. KM for phenylethylamines is around two times lower for Aanat1a than for Aanat1b
Function: physiological function (Aanat1 isoforms have a broad range of functions including melatonin synthesis in the retina, and catabolism of serotonin and dopamine in the retina and other tissues); physiological function (isoform Aanat2 is a pineal enzyme involved in melatonin production)
Source tissue: nervous system (isoforms Aanat1a and Aanat1b display a wide and distinct distribution in the nervous system and peripheral tissues); pineal gland (transcripts are detected almost exclusively in the pineal gland); retina (traces of transcripts are detected)
Names used: arylalkylamine N-acetyltransferase 1a; arylalkylamine N-acetyltransferase 1b; arylalkylamine N-acetyltransferase 2

Lee, H.R.; Kim, T.D.; Kim, H.J.; Jung, Y.; Lee, D.; Lee, K.H.; Kim, D.Y.; Woo, K.C.; Kim, K.T. Heterogeneous ribonucleoprotein R regulates arylalkylamine N-acetyltransferase synthesis via internal ribosomal entry site-mediated translation in a circadian manner (2015), J. Pineal Res., 59, 518-529.
Organisms: Rattus norvegicus
Protein: Aanat (Q64666)
Expression: up-regulated (nocturnal elevation of AANAT protein is dependent on the rhythmic changes of heterogeneous ribonucleoprotein R, whose levels are elevated in the pineal gland during nighttime. Increases in heterogeneous ribonucleoprotein R additionally improve AANAT production in rat pinealocytes under norepinephrine treatment)
Source tissue: pineal gland

Ahn, J.H.; Park, J.H.; Kim, I.H.; Lee, J.C.; Yan, B.C.; Yong, M.S.; Lee, C.H.; CHoi, J.H.; Yoo, K.Y.; Hwang, I.K.; Moon, S.M.; Shin, H.C.; Won, M.H. Comparison of arylalkylamine N-acetyltransferase and melatonin receptor type 1B immunoreactivity between young adult and aged canine spinal cord (2014), J. Vet. Sci., 15, 335-342.
Organisms: Canis lupus familiaris
Protein: beagle dog
Source tissue: spinal cord (AANAT-specific immunoreactivity is observed in the nuclei of spinal neurons, and is significantly increased in aged dog spinal neurons compared to young adult spinal neurons. Melatonin receptor type 1B-specific immunoreactivity is found in the cytoplasm of spinal neurons, and is predominantly increased in the margin of the neuron cytoplasm in aged spinal cord compared to that in the young adult dogs)
Application: medicine (AANAT-specific immunoreactivity is observed in the nuclei of spinal neurons, and is significantly increased in aged dog spinal neurons compared to young adult spinal neurons. Melatonin receptor type 1B-specific immunoreactivity is found in the cytoplasm of spinal neurons, and is predominantly increased in the margin of the neuron cytoplasm in aged spinal cord compared to that in the young adult dogs)

Nisembaum, L.G.; Tinoco, A.B.; Moure, A.L.; Alonso Gomez, A.L.; Delgado, M.J.; Valenciano, A.I. The arylalkylamine-N-acetyltransferase (AANAT) acetylates dopamine in the digestive tract of goldfish: a role in intestinal motility (2013), Neurochem. Int., 62, 873-880.
Organisms: Carassius auratus
Protein: aanat-1 (G1CSA9) (isoform AANAT1)
Inhibitors (-): CoA-S-N-acetyltryptamine (total inhibition of N-acetyldopamine synthesis in presence of acetyl coenzyme-A and dopamine occurs in the presence of CoA-S-N-acetyltryptamine in liver)
Function: physiological function (isoform AANAT1 is an important enzyme in the regulation of dopamine and N-acetyldopamine content in liver)
Source tissue: gut (in foregut AANAT activity shows a daily rhythm while in hindgut significant but not rhythmic levels of AANAT activity are found. The active isoform in gut is AANAT1); liver (in liver significant but not rhythmic levels of AANAT activity are found)
Names used: AANAT1

Byeon, Y.; Back, K. Melatonin production in Escherichia coli by dual expression of serotonin N-acetyltransferase and caffeic acid O-methyltransferase (2016), Appl. Microbiol. Biotechnol., 100, 6683-6691 .
Organisms: Ovis aries
Protein: AANAT (Q29495)
Application: synthesis (recombinant Escherichia coli that expresses sheep SNAT with rice caffeic acid O-methyltransferase produces up to 1.46 mg/l meatonin in culture medium in response to 1 mM serotonin)

Shin, S.; Choe, J. Crystal structure of Pseudomonas aeruginosa N-acetyltransferase PA4534 (2017), Biochem. Biophys. Res. Commun., 487, 236-240 .
Organisms: Pseudomonas aeruginosa, Pseudomonas aeruginosa DSM 22644
Protein: PA4534 (Q9HVP3) [Pseudomonas aeruginosa, Pseudomonas aeruginosa DSM 22644]
Crystal structure: structure of apoenzyme and in complex with acetyl-CoA, to 2.21 and 1.65 A resolution, respectively. Acetyl-CoA adopts a C-shaped conformation where the adenosine diphosphate moiety is partly exposed to solvent and the acetyl group that is transferred to a substrate in a N-acetyltransferase reaction is deeply buried in the protein pointing towards a tunnel [Pseudomonas aeruginosa]
Names used: PA4534 [Pseudomonas aeruginosa]

Premabati, Y.; Singh, K.; Gupta, B. Inverse relationship between diurnal rhythms in plasma levels of thyroid hormones and pineal arylalkylamine-N-acetyltransferase (AANAT) activity in an air-breathing fish, Clarias gariepinus (2018), Biol. Rhythm. Res., 49, 201-214 .
Organisms: Clarias gariepinus
Function: physiological function (a significant negative correlation exists between plasma levels of the thyroid hormones T3 and T4 and AANAT activity. A direct relationship exists between water temperature/daylength and plasma levels of thyroid hormones, and an inverse relationship between water temperature/daylength and AANAT activity. The acrophase (peak) of the circadian rhythm of both T3 and T4 occurs around midday, while the acrophase of AANAT activity rhythm is recorded during midnight)
Names used: AANAT

Hwang, O.J.; Back, K. Hwang, O.; Back, K. Simultaneous suppression of two distinct serotonin N-Acetyltransferase isogenes by RNA interference leads to severe decreases in melatonin and accelerated seed deterioration in rice (2020), Biomolecules, 10, 141 .
Organisms: Oryza sativa Japonica Group
Protein: SNAT1 (Q5KQI6), SNAT2 (Q6Z1Y6) (SNAT1 (Q5KQI6): isoform SNAT1; SNAT2 (Q6Z1Y6): isoform SNAT2)
Function: physiological function (suppression of both isoforms SNAT1 and SNAT2 leads to retarded seedling growths in conjunction with severe decreases in melatonin compared to wild-types and single-suppression rice plants. The laminar angle is decreased in the SNAT1/SNAT2 suppression rice compared to that of the wild-types and SNAT1 suppression, but is comparable to that of SNAT2 suppression strain. The reduced germination speed in the SNAT1/SNAT2 suppression strain is comparable to that of SNAT2 suppression lines. The SNAT1 suppression strain is the most severely deteriorated, followed by SNAT1/SNAT2 suppression and SNAT2 suppression strains)
Localisation: chloroplast
Names used: SNAT1; SNAT2

Lee, H.; Lee, K.; Back, K. Knockout of Arabidopsis serotonin N-acetyltransferase-2 reduces melatonin levels and delays flowering (2019), Biomolecules, 9, 712 .
Organisms: Arabidopsis thaliana
Substrates and products: acetyl-CoA + 5-methoxytryptamine -> CoA + N-acetyl-5-methoxytryptamine; acetyl-CoA + serotonin -> CoA + N-acetylserotonin
Inhibitors (-): Melatonin
KM: 0.232 mM for serotonin (pH 7.8, 45°C); 0.63 mM for 5-methoxytryptamine (pH 7.8, 45°C)
Function: physiological function (a knockout mutant exhibits delayed flowering. Melatonin levels are 50% lower in flowers of the mutant than in those of the wild-type, but the melatonin levels of leaves do not differ)
Localisation: chloroplast
Source tissue: flower (abundant expression in flower); leaf (abundant expression in young leaf)
pH optimum: 7.8
Temperature optimum: 45 °C
Temperature range: 95 °C (30% of maximum activity)
Cloning: expression in Escherichia coli
Names used: SNAT2

Noh, M.Y.; Koo, B.; Kramer, K.J.; Muthukrishnan, S.; Arakane, Y. Arylalkylamine N-acetyltransferase 1 gene (TcAANAT1) is required for cuticle morphology and pigmentation of the adult red flour beetle, Tribolium castaneum (2016), Insect Biochem. Mol. Biol., 79, 119-129 .
Organisms: Tribolium castaneum
Protein: A0A1J0AHX8
Substrates and products: acetyl-CoA + dopamine -> CoA + N-acetyldopamine; acetyl-CoA + norepinephrine -> CoA + N-acetylnorepinephrine; acetyl-CoA + octopamine -> CoA + N-acetyloctopamine; acetyl-CoA + tryptamine -> CoA + N-acetyltryptamine; acetyl-CoA + tyramine -> CoA + N-acetyltyramine
KM: 0.05 mM for norepinephrine (pH not specified in the publication, temperature not specified in the publication); 0.07 mM for octopamine (pH not specified in the publication, temperature not specified in the publication); 0.1 mM for tryptamine (pH not specified in the publication, temperature not specified in the publication); 0.11 mM for dopamine (pH not specified in the publication, temperature not specified in the publication); 0.56 mM for tyramine (pH not specified in the publication, temperature not specified in the publication)
Function: physiological function (loss of function of AANAT1 caused by RNAi has no effect on larval and pupal development. The tanning of pupal setae, gin traps and urogomphi proceeds normally. About 70% of the resulting adults exhibit a roughened exoskeletal surface, separated elytra and improperly folded hindwings. The body wall, elytra and veins of the hindwing of the mature adults are significantly darker than those of control insects probably due to the accumulation of dopamine melanin)
Expression: transcripts are detected at all stages of development with lowest expressions at the embryonic and pharate pupal stages
pH optimum: 7.5-8.5 (substrate dopamine)
Cloning: expression in Escherichia coli
Names used: AANAT1

Alkozi, H.; de Lara, M.; Sanchez-Naves, J.; Pintor, J. TRPV4 stimulation induced melatonin secretion by increasing arylalkymine N-acetyltransferase (AANAT) protein level (2017), Int. J. Mol. Sci., 18, 746 .
Organisms: Homo sapiens
Protein: AANAT (Q16613)
Function: physiological function (AANAT levels and melatonin synthesis increase after TRPV4 channel stimulation in ciliary body epithelium)
Expression: up-regulated (after 18 h incubation with TRPV4 channel agonist GSK1016790A, AANAT level increases 2.4fold)
Source tissue: ciliary body; epithelium (ciliar body epithelial cells)

Wadas, B.; Borjigin, J.; Huang, Z.; Oh, J.H.; Hwang, C.S.; Varshavsky, A. Degradation of serotonin N-acetyltransferase, a circadian regulator, by the N-end rule pathway (2016), J. Biol. Chem., 291, 17178-17196 .
Organisms: Homo sapiens, Rattus norvegicus
Protein: AANAT (Q16613) [Homo sapiens]; Aanat (Q64666) [Rattus norvegicus]
Function: metabolism (N-terminally acetylated Ac-AANAT is degraded through the recognition of its N-terminally acetylated N-terminal Met residue by the Ac/N-end rule pathway, whereas the non-N-terminally acetylated AANAT is targeted by the Arg/N-end rule pathway, which recognizes the unacetylated N-terminal Met-Leu sequence of rat AANAT. Degradation of Lys8Arg mutants of rat AANAT is mediated by polyubiquitylation of its Lys residue(s)) [Rattus norvegicus]; metabolism (the N-terminal sequence of human AANAT differs from that of rodent AANATs. The human enzyme is longer-lived than its rat counterpart and appears to be refractory to degradation by the N-end rule pathway) [Homo sapiens]

Byeon, Y.; Lee, H.; Back, K. Cloning and characterization of the serotonin N-acetyltransferase-2 gene (SNAT2) in rice (Oryza sativa) (2016), J. Pineal Res., 61, 198-207 .
Organisms: Oryza sativa
Protein: SNAT2 (Q6Z1Y6)
Substrates and products: acetyl-CoA + 5-methoxytryptamine -> CoA + N-acetyl-5-methoxytryptamine; acetyl-CoA + serotonin -> CoA + N-acetylserotonin; acetyl-CoA + tryptamine -> CoA + N-acetyltryptamine; acetyl-CoA + tyramine -> CoA + N-acetyltyramine
Inhibitors (-): Melatonin
KM: 0.371 mM for serotonin (pH 8.8, 45°C)
Specific activity: 0.008-4 µmol/min/mg (substrate tyramine, pH 8.8, 45°C); 0.0083 µmol/min/mg (substrate serotonin, pH 8.8, 45°C)
Expression: down-regulated (transcripts are suppressed in rice leaves during the melatonin induction after cadmium treatment)
Localisation: chloroplast; cytoplasm
pH optimum: 8.8
Temperature optimum: 45 °C
Temperature range: 70 °C (no residual activity)
Names used: SNAT2

Lee, K.; Back, K. Overexpression of rice serotonin N-acetyltransferase 1 in transgenic rice plants confers resistance to cadmium and senescence and increases grain yield (2017), J. Pineal Res., 62, e12392 .
Organisms: Oryza sativa Japonica Group
Protein: SNAT1 (Q5KQI6)
Function: physiological function (transgenic rice plants overexpressing rice SNAT1 do not show enhanced seedling growth. SNAT1-overexpressing rice plants show significant resistance to cadmium and senescence stresses relative to wild-type controls. Melatonin synthesis in rice seedlings is not induced by selenium and SNAT1 transgenic rice plants do not show tolerance to selenium. T2 homozygous SNAT1 transgenic rice plants exhibit increased grain yield due to increased panicle number per plant under paddy field conditions)
Names used: SNAT1

Lee, K.; Hwang, O.J.; Reiter, R.J.; Back, K. Flavonoids inhibit both rice and sheep serotonin N-acetyltransferases and reduce melatonin levels in plants (2018), J. Pineal Res., 65, e12512 .
Organisms: Oryza sativa, Ovis aries
Protein: cv. Dongjin [Oryza sativa]; AANAT (Q29495) [Ovis aries]
Inhibitors (-): catechin (poorest inhibitor tested, 0.1 mM, 1.6fold inhibition of isoform SNAT1 at 0.1 mM) [Oryza sativa]; fisetin [Oryza sativa]; kaempferol [Oryza sativa]; luteolin [Oryza sativa]; morin (0.1 mM, 2fold inhibition) [Oryza sativa, Ovis aries]; myricetin (best inhibitor tested, 8fold inhibition of isoform SNAT1 at 0.1 mM) [Oryza sativa]; myricetin (0.1 mM, 1.6fold inhibition) [Ovis aries]; quercetin [Oryza sativa]; quercetin (0.1 mM, 1.2fold inhibition) [Ovis aries]

Aboalroub, A.A.; Bachman, A.B.; Zhang, Z.; Keramisanou, D.; Merkler, D.J.; Gelis, I. Acetyl group coordinated progression through the catalytic cycle of an arylalkylamine N-acetyltransferase (2017), PLoS ONE, 12, e0177270 .
Organisms: Bombyx mori
Function: physiological function (CoA and acetyl-CoA alter the conformation of the substrate binding site of arylalkylamine N-acetyltransferase to facilitate interaction with acceptor substrates. It is the presence of the acetyl group within the catalytic funnel that triggers high affinity binding. Acetyl group occupancy is relayed through a conserved salt bridge between the P-loop and the acceptor binding site, and is manifested as differential dynamics in the CoA and acetyl-CoA-bound states)
Cloning: expression in Escherichia coli
Names used: AANAT3

Pan, Q.; Zhao, F.; Ye, B. Eis, a novel family of arylalkylamine N-acetyltransferase (EC 2.3.1.87) (2018), Sci. Rep., 8, 2435 .
Organisms: Mycobacterium tuberculosis, Mycobacterium tuberculosis ATCC 25618, Mycolicibacterium smegmatis, Mycolicibacterium smegmatis ATCC 700084, Saccharopolyspora erythraea
Protein: eis (P9WFK7) [Mycobacterium tuberculosis, Mycobacterium tuberculosis ATCC 25618]; MSMEG_3513 (A0QY29) [Mycolicibacterium smegmatis, Mycolicibacterium smegmatis ATCC 700084]
Substrates and products: acetyl-CoA + dopamine -> CoA + N-acetyldopamine [Saccharopolyspora erythraea]; acetyl-CoA + histamine -> CoA + N-acetylhistamine [Mycobacterium tuberculosis, Mycobacterium tuberculosis ATCC 25618]; acetyl-CoA + octopamine -> CoA + N-acetyloctopamine [Saccharopolyspora erythraea, Mycobacterium tuberculosis, Mycolicibacterium smegmatis, Mycolicibacterium smegmatis ATCC 700084, Mycobacterium tuberculosis ATCC 25618]; acetyl-CoA + phenylethylamine -> CoA + N-acetylphenylethylamine [Saccharopolyspora erythraea]; acetyl-CoA + serotonin -> CoA + N-acetylserotonin [Saccharopolyspora erythraea]; acetyl-CoA + tryptamine -> CoA + N-acetyltryptamine [Saccharopolyspora erythraea]; acetyl-CoA + tyramine -> CoA + N-acetyltyramine [Saccharopolyspora erythraea, Mycolicibacterium smegmatis, Mycolicibacterium smegmatis ATCC 700084]; propionyl-CoA + histamine -> CoA + N-propionylhistamine [Mycobacterium tuberculosis, Mycolicibacterium smegmatis, Mycolicibacterium smegmatis ATCC 700084, Mycobacterium tuberculosis ATCC 25618]; propionyl-CoA + tyramine -> CoA + N-propionyltyramine [Saccharopolyspora erythraea, Mycolicibacterium smegmatis, Mycolicibacterium smegmatis ATCC 700084]
KM: 0.066 mM for propionyl-CoA (cosubstrate octopamine, pH 7.0, 25°C) [Saccharopolyspora erythraea]; 0.098 mM for propionyl-CoA (cosubstrate tyramine, pH 7.0, 25°C) [Mycolicibacterium smegmatis]; 0.12 mM for acetyl-CoA (cosubstrate histamine, pH 7.0, 25°C) [Mycobacterium tuberculosis]; 0.27 mM for acetyl-CoA (cosubstrate tyramine, pH 7.0, 25°C) [Mycolicibacterium smegmatis]; 0.47 mM for propionyl-CoA (cosubstrate histamine, pH 7.0, 25°C) [Mycobacterium tuberculosis]; 0.48 mM for acetyl-CoA (cosubstrate octopamine, pH 7.0, 25°C) [Saccharopolyspora erythraea]; 0.94 mM for octopamine (cosubstrate acetyl-CoA, pH 7.0, 25°C) [Saccharopolyspora erythraea]; 2.8 mM for histamine (cosubstrate acetyl-CoA, pH 7.0, 25°C) [Mycobacterium tuberculosis]; 4.3 mM for tryptamine (cosubstrate acetyl-CoA, pH 7.0, 25°C) [Saccharopolyspora erythraea]; 6.2 mM for octopamine (cosubstrate acetyl-CoA, pH 7.0, 25°C) [Mycobacterium tuberculosis]; 11 mM for dopamine (cosubstrate acetyl-CoA, pH 7.0, 25°C) [Saccharopolyspora erythraea]; 11 mM for Phenylethylamine (cosubstrate acetyl-CoA, pH 7.0, 25°C) [Saccharopolyspora erythraea]; 13 mM for serotonin (cosubstrate acetyl-CoA, pH 7.0, 25°C) [Saccharopolyspora erythraea]; 16 mM for histamine (cosubstrate acetyl-CoA, pH 7.0, 25°C) [Mycolicibacterium smegmatis]; 30 mM for octopamine (cosubstrate acetyl-CoA, pH 7.0, 25°C) [Mycolicibacterium smegmatis]; 57 mM for tyramine (cosubstrate acetyl-CoA, pH 7.0, 25°C) [Saccharopolyspora erythraea]
kcat: 0.48 s-1 for histamine (cosubstrate acetyl-CoA, pH 7.0, 25°C) [Mycolicibacterium smegmatis]; 0.5 s-1 for histamine (cosubstrate acetyl-CoA, pH 7.0, 25°C) [Mycobacterium tuberculosis]; 0.6 s-1 for propionyl-CoA (cosubstrate histamine, pH 7.0, 25°C) [Mycobacterium tuberculosis]; 1.5 s-1 for serotonin (cosubstrate acetyl-CoA, pH 7.0, 25°C) [Saccharopolyspora erythraea]; 1.8 s-1 for octopamine (cosubstrate acetyl-CoA, pH 7.0, 25°C) [Mycobacterium tuberculosis]; 2.3 s-1 for propionyl-CoA (cosubstrate octopamine, pH 7.0, 25°C) [Saccharopolyspora erythraea]; 2.7 s-1 for propionyl-CoA (cosubstrate tyramine, pH 7.0, 25°C) [Mycolicibacterium smegmatis]; 2.8 s-1 for dopamine (cosubstrate acetyl-CoA, pH 7.0, 25°C) [Saccharopolyspora erythraea]; 3 s-1 for tryptamine (cosubstrate acetyl-CoA, pH 7.0, 25°C) [Saccharopolyspora erythraea]; 3.1 s-1 for octopamine (cosubstrate acetyl-CoA, pH 7.0, 25°C) [Mycolicibacterium smegmatis]; 4 s-1 for octopamine (cosubstrate acetyl-CoA, pH 7.0, 25°C) [Saccharopolyspora erythraea]; 5.6 s-1 for acetyl-CoA (cosubstrate histamine, pH 7.0, 25°C) [Mycobacterium tuberculosis]; 7.2 s-1 for Phenylethylamine (cosubstrate acetyl-CoA, pH 7.0, 25°C) [Saccharopolyspora erythraea]; 18 s-1 for tyramine (cosubstrate acetyl-CoA, pH 7.0, 25°C) [Saccharopolyspora erythraea]; 29 s-1 for acetyl-CoA (cosubstrate tyramine, pH 7.0, 25°C) [Mycolicibacterium smegmatis]; 38 s-1 for acetyl-CoA (cosubstrate octopamine, pH 7.0, 25°C) [Saccharopolyspora erythraea]
kcat/KM: 0.033 mM-1 s-1 for histamine (cosubstrate acetyl-CoA, pH 7.0, 25°C) [Mycolicibacterium smegmatis]; 0.12 mM-1 s-1 for serotonin (cosubstrate acetyl-CoA, pH 7.0, 25°C) [Saccharopolyspora erythraea]; 0.17 mM-1 s-1 for histamine (cosubstrate acetyl-CoA, pH 7.0, 25°C) [Mycobacterium tuberculosis]; 0.28 mM-1 s-1 for dopamine (cosubstrate acetyl-CoA, pH 7.0, 25°C) [Saccharopolyspora erythraea]; 0.33 mM-1 s-1 for octopamine (cosubstrate acetyl-CoA, pH 7.0, 25°C) [Mycobacterium tuberculosis]; 0.37 mM-1 s-1 for tyramine (cosubstrate acetyl-CoA, pH 7.0, 25°C) [Saccharopolyspora erythraea]; 0.43 mM-1 s-1 for octopamine (cosubstrate acetyl-CoA, pH 7.0, 25°C) [Mycolicibacterium smegmatis]; 0.67 mM-1 s-1 for Phenylethylamine (cosubstrate acetyl-CoA, pH 7.0, 25°C) [Saccharopolyspora erythraea]; 0.73 mM-1 s-1 for tryptamine (cosubstrate acetyl-CoA, pH 7.0, 25°C) [Saccharopolyspora erythraea]; 4.4 mM-1 s-1 for octopamine (cosubstrate acetyl-CoA, pH 7.0, 25°C) [Saccharopolyspora erythraea]; 14 mM-1 s-1 for propionyl-CoA (cosubstrate histamine, pH 7.0, 25°C) [Mycobacterium tuberculosis]; 29 mM-1 s-1 for propionyl-CoA (cosubstrate tyramine, pH 7.0, 25°C) [Mycolicibacterium smegmatis]; 39 mM-1 s-1 for propionyl-CoA (cosubstrate octopamine, pH 7.0, 25°C) [Saccharopolyspora erythraea]; 52 mM-1 s-1 for acetyl-CoA (cosubstrate histamine, pH 7.0, 25°C) [Mycobacterium tuberculosis]; 91 mM-1 s-1 for acetyl-CoA (cosubstrate octopamine, pH 7.0, 25°C) [Saccharopolyspora erythraea]; 110 mM-1 s-1 for acetyl-CoA (cosubstrate tyramine, pH 7.0, 25°C) [Mycolicibacterium smegmatis]
Names used: Eis [Saccharopolyspora erythraea, Mycobacterium tuberculosis, Mycolicibacterium smegmatis]; MSMEG_3513 [Mycolicibacterium smegmatis]; Rv2416c [Mycobacterium tuberculosis]

Liao, L.; Zhou, Y.; Xu, Y.; Zhang, Y.; Liu, X.; Liu, B.; Chen, X.; Guo, Y.; Zeng, Z.; Zhao, Y. Structural and molecular dynamics analysis of plant serotonin N-acetyltransferase reveal an acid/base-assisted catalysis in melatonin biosynthesis (2021), Angew. Chem. Int. Ed. Engl., 60, 12020-12026.
Organisms: Oryza sativa Japonica Group
Protein: SNAT1 (Q5KQI6)
Function: key residues W188, D189, D226, N220, and Y233 located around the active pocket are important in catalysis. Residues D226 and Y233 function as catalytic base and acid during the acetyl-transfer reaction
Localisation: chloroplast
Subunits: dimer (2 * 20000, calculated from sequence)
Molecular weight: 40000 Da (SEC-MALS analysis)
pH optimum: 9.5
Temperature optimum: 55 °C
Temperature range: 50-55 °C (sharp decrease in activity above or below)
Crystal structure: structures of apo-SNAT, SNAT-AcCoA binary complex, SNAT-AcCoA-serotonin and SNAT-AcCoA-5-methoxytryptamine ternary complex
Names used: serotonin N-acetyltransferase; SNAT

Huang, Y.; Zheng, Z.; Bi, X.; Guo, K.; Liu, S.; Huo, X.; Tian, D.; Liu, H.; Wang, L.; Zhang, Y. Integrated morphological, physiological and omics analyses reveal the arylalkylamine N-acetyltransferase (AANAT) gene contributing to growth, flowering and defence in switchgrass (Panicum virgatum L.) (2022), Plant Sci., 316, 111165.
Organisms: Panicum virgatum
Function: physiological function (overexpression of AANAT promotes growth and development of switchgrass plants. AANAT promotes growth through increased cell size and number and has a vital regulatory role in flowering through photoperiod and gibberellin pathways. Differentially expressed genes in overexpressing plants belong to 29.4 % and 17.9 % to metabolic pathways and secondary metabolite biosynthesis, respectively)
Names used: AANAT